Wnt signaling pathway (part 2 of 3)
Source: PANTHER, through Pathway Commons. Organism: Homo sapiens.
The pairs below are inferred automatically from reactions and complexes. Any citations are for those, not for the pair itself.

Network:
Found in complexes with one another: CDHR1, CTNNA2.
Found in complexes with one another: CDHR2, CTNNA2.
Found in complexes with one another: CELSR1, CTNNA2.
Found in complexes with one another: CELSR2, CTNNA2.
Found in complexes with one another: CELSR3, CTNNA2.
Found in complexes with one another: CTNNA2, DCHS1.
Found in complexes with one another: CTNNA2, FAT1.
Found in complexes with one another: CTNNA2, FAT2.
Found in complexes with one another: CTNNA2, FAT3.
Found in complexes with one another: CTNNA2, PCDH1.
Found in complexes with one another: CTNNA2, PCDH10.
Found in complexes with one another: CTNNA2, PCDH11X.
Found in complexes with one another: CTNNA2, PCDH11Y.
Found in complexes with one another: CTNNA2, PCDH12.
Found in complexes with one another: CTNNA2, PCDH15.
Found in complexes with one another: CTNNA2, PCDH18.
Found in complexes with one another: CTNNA2, PCDH19.
Found in complexes with one another: CTNNA2, PCDH20.
Found in complexes with one another: CTNNA2, PCDH7.
Found in complexes with one another: CTNNA2, PCDH8.
Found in complexes with one another: CTNNA2, PCDH9.
Found in complexes with one another: CTNNA2, PCDHA1.
Found in complexes with one another: CTNNA2, PCDHA10.
Found in complexes with one another: CTNNA2, PCDHA11.
Found in complexes with one another: CTNNA2, PCDHA12.
Found in complexes with one another: CTNNA2, PCDHA13.
Found in complexes with one another: CTNNA2, PCDHA2.
Found in complexes with one another: CTNNA2, PCDHA3.
Found in complexes with one another: CTNNA2, PCDHA4.
Found in complexes with one another: CTNNA2, PCDHA5.
Found in complexes with one another: CTNNA2, PCDHA6.
Found in complexes with one another: CTNNA2, PCDHA7.
Found in complexes with one another: CTNNA2, PCDHA8.
Found in complexes with one another: CTNNA2, PCDHA9.
Found in complexes with one another: CTNNA2, PCDHAC1.
Found in complexes with one another: CTNNA2, PCDHAC2.
Found in complexes with one another: CTNNA2, PCDHB1.
Found in complexes with one another: CTNNA2, PCDHB10.
Found in complexes with one another: CTNNA2, PCDHB11.
Found in complexes with one another: CTNNA2, PCDHB12.
Found in complexes with one another: CTNNA2, PCDHB13.
Found in complexes with one another: CTNNA2, PCDHB14.
Found in complexes with one another: CTNNA2, PCDHB15.
Found in complexes with one another: CTNNA2, PCDHB16.
Found in complexes with one another: CTNNA2, PCDHB2.
Found in complexes with one another: CTNNA2, PCDHB3.
Found in complexes with one another: CTNNA2, PCDHB4.
Found in complexes with one another: CTNNA2, PCDHB5.
Found in complexes with one another: CTNNA2, PCDHB6.
Found in complexes with one another: CTNNA2, PCDHB7.
Found in complexes with one another: CTNNA2, PCDHB8.
Found in complexes with one another: CTNNA2, PCDHGA1.
Found in complexes with one another: CTNNA2, PCDHGA10.
Found in complexes with one another: CTNNA2, PCDHGA11.
Found in complexes with one another: CTNNA2, PCDHGA12.
Found in complexes with one another: CTNNA2, PCDHGA2.
Found in complexes with one another: CTNNA2, PCDHGA3.
Found in complexes with one another: CTNNA2, PCDHGA5.
Found in complexes with one another: CTNNA2, PCDHGA6.
Found in complexes with one another: CTNNA2, PCDHGA7.
Found in complexes with one another: CTNNA2, PCDHGA8.
Found in complexes with one another: CTNNA2, PCDHGB1.
Found in complexes with one another: CTNNA2, PCDHGB2.
Found in complexes with one another: CTNNA2, PCDHGB4.
Found in complexes with one another: CTNNA2, PCDHGB6.
Found in complexes with one another: CTNNA2, PCDHGB7.
Found in complexes with one another: CTNNA2, PCDHGC3.
Found in complexes with one another: CTNNA2, PCDHGC4.
Found in complexes with one another: CTNNA2, PCDHGC5.
Found in complexes with one another: CDH1, CTNNA3.
Found in complexes with one another: CDH10, CTNNA3.
Found in complexes with one another: CDH12, CTNNA3.
Found in complexes with one another: CDH13, CTNNA3.
Found in complexes with one another: CDH15, CTNNA3.
Found in complexes with one another: CDH16, CTNNA3.
Found in complexes with one another: CDH17, CTNNA3.
Found in complexes with one another: CDH18, CTNNA3.
Found in complexes with one another: CDH19, CTNNA3.
Found in complexes with one another: CDH2, CTNNA3.
Found in complexes with one another: CDH20, CTNNA3.
Found in complexes with one another: CDH22, CTNNA3.
Found in complexes with one another: CDH23, CTNNA3.
Found in complexes with one another: CDH24, CTNNA3.
Found in complexes with one another: CDH3, CTNNA3.
Found in complexes with one another: CDH4, CTNNA3.
Found in complexes with one another: CDH5, CTNNA3.
Found in complexes with one another: CDH6, CTNNA3.
Found in complexes with one another: CDH7, CTNNA3.
Found in complexes with one another: CDH8, CTNNA3.
Found in complexes with one another: CDH9, CTNNA3.
Found in complexes with one another: CDHR1, CTNNA3.
Found in complexes with one another: CDHR2, CTNNA3.
Found in complexes with one another: CELSR1, CTNNA3.
Found in complexes with one another: CELSR2, CTNNA3.
Found in complexes with one another: CELSR3, CTNNA3.
Found in complexes with one another: CTNNA3, DCHS1.
Found in complexes with one another: CTNNA3, FAT1.
Found in complexes with one another: CTNNA3, FAT2.
Found in complexes with one another: CTNNA3, FAT3.
Found in complexes with one another: CTNNA3, PCDH1.
Found in complexes with one another: CTNNA3, PCDH10.
Found in complexes with one another: CTNNA3, PCDH11X.
Found in complexes with one another: CTNNA3, PCDH11Y.
Found in complexes with one another: CTNNA3, PCDH12.
Found in complexes with one another: CTNNA3, PCDH15.
Found in complexes with one another: CTNNA3, PCDH18.
Found in complexes with one another: CTNNA3, PCDH19.
Found in complexes with one another: CTNNA3, PCDH20.
Found in complexes with one another: CTNNA3, PCDH7.
Found in complexes with one another: CTNNA3, PCDH8.
Found in complexes with one another: CTNNA3, PCDH9.
Found in complexes with one another: CTNNA3, PCDHA1.
Found in complexes with one another: CTNNA3, PCDHA10.
Found in complexes with one another: CTNNA3, PCDHA11.
Found in complexes with one another: CTNNA3, PCDHA12.
Found in complexes with one another: CTNNA3, PCDHA13.
Found in complexes with one another: CTNNA3, PCDHA2.
Found in complexes with one another: CTNNA3, PCDHA3.
Found in complexes with one another: CTNNA3, PCDHA4.
Found in complexes with one another: CTNNA3, PCDHA5.
Found in complexes with one another: CTNNA3, PCDHA6.
Found in complexes with one another: CTNNA3, PCDHA7.
Found in complexes with one another: CTNNA3, PCDHA8.
Found in complexes with one another: CTNNA3, PCDHA9.
Found in complexes with one another: CTNNA3, PCDHAC1.
Found in complexes with one another: CTNNA3, PCDHAC2.
Found in complexes with one another: CTNNA3, PCDHB1.
Found in complexes with one another: CTNNA3, PCDHB10.
Found in complexes with one another: CTNNA3, PCDHB11.
Found in complexes with one another: CTNNA3, PCDHB12.
Found in complexes with one another: CTNNA3, PCDHB13.
Found in complexes with one another: CTNNA3, PCDHB14.
Found in complexes with one another: CTNNA3, PCDHB15.
Found in complexes with one another: CTNNA3, PCDHB16.
Found in complexes with one another: CTNNA3, PCDHB2.
Found in complexes with one another: CTNNA3, PCDHB3.
Found in complexes with one another: CTNNA3, PCDHB4.
Found in complexes with one another: CTNNA3, PCDHB5.
Found in complexes with one another: CTNNA3, PCDHB6.
Found in complexes with one another: CTNNA3, PCDHB7.
Found in complexes with one another: CTNNA3, PCDHB8.
Found in complexes with one another: CTNNA3, PCDHGA1.
Found in complexes with one another: CTNNA3, PCDHGA10.
Found in complexes with one another: CTNNA3, PCDHGA11.
Found in complexes with one another: CTNNA3, PCDHGA12.
Found in complexes with one another: CTNNA3, PCDHGA2.
Found in complexes with one another: CTNNA3, PCDHGA3.
Found in complexes with one another: CTNNA3, PCDHGA5.
Found in complexes with one another: CTNNA3, PCDHGA6.
Found in complexes with one another: CTNNA3, PCDHGA7.
Found in complexes with one another: CTNNA3, PCDHGA8.
Found in complexes with one another: CTNNA3, PCDHGB1.
Found in complexes with one another: CTNNA3, PCDHGB2.
Found in complexes with one another: CTNNA3, PCDHGB4.
Found in complexes with one another: CTNNA3, PCDHGB6.
Found in complexes with one another: CTNNA3, PCDHGB7.
Found in complexes with one another: CTNNA3, PCDHGC3.
Found in complexes with one another: CTNNA3, PCDHGC4.
Found in complexes with one another: CTNNA3, PCDHGC5.
Found in complexes with one another: CDH1, CTNNAL1.
Found in complexes with one another: CDH10, CTNNAL1.
Found in complexes with one another: CDH11, CTNNAL1.
Found in complexes with one another: CDH13, CTNNAL1.
Found in complexes with one another: CDH15, CTNNAL1.
Found in complexes with one another: CDH16, CTNNAL1.
Found in complexes with one another: CDH17, CTNNAL1.
Found in complexes with one another: CDH18, CTNNAL1.
Found in complexes with one another: CDH19, CTNNAL1.
Found in complexes with one another: CDH2, CTNNAL1.
Found in complexes with one another: CDH20, CTNNAL1.
Found in complexes with one another: CDH22, CTNNAL1.
Found in complexes with one another: CDH23, CTNNAL1.
Found in complexes with one another: CDH24, CTNNAL1.
Found in complexes with one another: CDH3, CTNNAL1.
Found in complexes with one another: CDH4, CTNNAL1.
Found in complexes with one another: CDH5, CTNNAL1.
Found in complexes with one another: CDH6, CTNNAL1.
Found in complexes with one another: CDH7, CTNNAL1.
Found in complexes with one another: CDH8, CTNNAL1.
Found in complexes with one another: CDH9, CTNNAL1.
Found in complexes with one another: CDHR1, CTNNAL1.
Found in complexes with one another: CDHR2, CTNNAL1.
Found in complexes with one another: CELSR1, CTNNAL1.
Found in complexes with one another: CELSR2, CTNNAL1.
Found in complexes with one another: CELSR3, CTNNAL1.
Found in complexes with one another: CTNNAL1, DCHS1.
Found in complexes with one another: CTNNAL1, FAT1.
Found in complexes with one another: CTNNAL1, FAT2.
Found in complexes with one another: CTNNAL1, FAT3.
Found in complexes with one another: CTNNAL1, PCDH1.
Found in complexes with one another: CTNNAL1, PCDH10.
Found in complexes with one another: CTNNAL1, PCDH11X.
Found in complexes with one another: CTNNAL1, PCDH11Y.
Found in complexes with one another: CTNNAL1, PCDH12.
Found in complexes with one another: CTNNAL1, PCDH15.
Found in complexes with one another: CTNNAL1, PCDH18.
Found in complexes with one another: CTNNAL1, PCDH19.
Found in complexes with one another: CTNNAL1, PCDH20.
Found in complexes with one another: CTNNAL1, PCDH7.
Found in complexes with one another: CTNNAL1, PCDH8.
Found in complexes with one another: CTNNAL1, PCDH9.
Found in complexes with one another: CTNNAL1, PCDHA1.
Found in complexes with one another: CTNNAL1, PCDHA10.
Found in complexes with one another: CTNNAL1, PCDHA11.
Found in complexes with one another: CTNNAL1, PCDHA12.
Found in complexes with one another: CTNNAL1, PCDHA13.
Found in complexes with one another: CTNNAL1, PCDHA2.
Found in complexes with one another: CTNNAL1, PCDHA3.
Found in complexes with one another: CTNNAL1, PCDHA4.
Found in complexes with one another: CTNNAL1, PCDHA5.
Found in complexes with one another: CTNNAL1, PCDHA6.
Found in complexes with one another: CTNNAL1, PCDHA7.
Found in complexes with one another: CTNNAL1, PCDHA8.
Found in complexes with one another: CTNNAL1, PCDHA9.
Found in complexes with one another: CTNNAL1, PCDHAC1.
Found in complexes with one another: CTNNAL1, PCDHAC2.
Found in complexes with one another: CTNNAL1, PCDHB1.
Found in complexes with one another: CTNNAL1, PCDHB10.
Found in complexes with one another: CTNNAL1, PCDHB11.
Found in complexes with one another: CTNNAL1, PCDHB12.
Found in complexes with one another: CTNNAL1, PCDHB13.
Found in complexes with one another: CTNNAL1, PCDHB14.
Found in complexes with one another: CTNNAL1, PCDHB15.
Found in complexes with one another: CTNNAL1, PCDHB16.
Found in complexes with one another: CTNNAL1, PCDHB2.
Found in complexes with one another: CTNNAL1, PCDHB3.
Found in complexes with one another: CTNNAL1, PCDHB4.
Found in complexes with one another: CTNNAL1, PCDHB5.
Found in complexes with one another: CTNNAL1, PCDHB6.
Found in complexes with one another: CTNNAL1, PCDHB7.
Found in complexes with one another: CTNNAL1, PCDHB8.
Found in complexes with one another: CTNNAL1, PCDHGA1.
Found in complexes with one another: CTNNAL1, PCDHGA10.
Found in complexes with one another: CTNNAL1, PCDHGA11.
Found in complexes with one another: CTNNAL1, PCDHGA12.
Found in complexes with one another: CTNNAL1, PCDHGA2.
Found in complexes with one another: CTNNAL1, PCDHGA3.
Found in complexes with one another: CTNNAL1, PCDHGA5.
Found in complexes with one another: CTNNAL1, PCDHGA6.
Found in complexes with one another: CTNNAL1, PCDHGA7.
Found in complexes with one another: CTNNAL1, PCDHGA8.
Found in complexes with one another: CTNNAL1, PCDHGB1.
Found in complexes with one another: CTNNAL1, PCDHGB2.
Found in complexes with one another: CTNNAL1, PCDHGB4.
Found in complexes with one another: CTNNAL1, PCDHGB6.
Found in complexes with one another: CTNNAL1, PCDHGB7.
Found in complexes with one another: CTNNAL1, PCDHGC3.
Found in complexes with one another: CTNNAL1, PCDHGC4.
Found in complexes with one another: CTNNAL1, PCDHGC5.
Found in complexes with one another: FSTL1, FZD1, LRP5.
Found in complexes with one another: FZD10, LRP5, WNT1 [PMID 14734786].
Found in complexes with one another: FZD2, LRP5, WNT10A [PMID 14734786].
Found in complexes with one another: FZD3, LRP5, WNT10B [PMID 14734786].
Found in complexes with one another: FZD4, LRP5, WNT11 [PMID 14734786, 19837033].
Found in complexes with one another: FZD5, LRP5, WNT16 [PMID 14734786].
Found in complexes with one another: FZD6, LRP5, WNT2 [PMID 14734786].
Found in complexes with one another: FZD7, LRP5, WNT2B [PMID 14734786].
Found in complexes with one another: FZD8, LRP5, WNT3 [PMID 14734786].
Found in complexes with one another: FZD9, LRP5, WNT3A [PMID 14734786].
Found in complexes with one another: FZD1, LRP5, WNT4 [PMID 14734786].
Found in complexes with one another: FZD1, LRP5, WNT5A [PMID 14734786].
Found in complexes with one another: FZD1, LRP5, WNT5B [PMID 14734786].
Found in complexes with one another: FZD1, LRP5, WNT6 [PMID 14734786].
Found in complexes with one another: FZD1, LRP5, WNT7A [PMID 14734786].
Found in complexes with one another: FZD1, LRP5, WNT7B [PMID 14734786].
Found in complexes with one another: FZD1, LRP5, WNT8A [PMID 14734786].
Found in complexes with one another: FZD1, LRP5, WNT8B [PMID 14734786].
Found in complexes with one another: FZD1, LRP5, WNT9A [PMID 14734786].
Found in complexes with one another: FZD1, LRP5, WNT9B [PMID 14734786].
Found in complexes with one another: FSTL1, FZD1, LRP6.
Found in complexes with one another: FZD10, LRP6, WNT1.
Found in complexes with one another: FZD2, LRP6, WNT10A.
Found in complexes with one another: FZD3, LRP6, WNT10B.
Found in complexes with one another: FZD4, LRP6, WNT11.
Found in complexes with one another: FZD5, LRP6, WNT16 [PMID 22473993].
Found in complexes with one another: FZD6, LRP6, WNT2.
Found in complexes with one another: FZD7, LRP6, WNT2B.
Found in complexes with one another: FZD8, LRP6, WNT3.
Found in complexes with one another: FZD9, LRP6, WNT3A.
Found in complexes with one another: FZD10, LRP6, WNT4 [PMID 14734786].
Found in complexes with one another: FZD10, LRP6, WNT5A [PMID 14734786].
Found in complexes with one another: FZD10, LRP6, WNT5B [PMID 14734786].
Found in complexes with one another: FZD10, LRP6, WNT6 [PMID 14734786].
Found in complexes with one another: FZD10, LRP6, WNT7A [PMID 14734786].
Found in complexes with one another: FZD10, LRP6, WNT7B [PMID 14734786].
Found in complexes with one another: FZD10, LRP6, WNT8A [PMID 14734786].
Found in complexes with one another: FZD10, LRP6, WNT8B [PMID 14734786].
Found in complexes with one another: FZD10, LRP6, WNT9A [PMID 14734786].
Found in complexes with one another: FZD10, LRP6, WNT9B [PMID 14734786].
Found in complexes with one another: CHD1L, CREBBP, PYGO2, SMAD4, TCF7L1 [PMID 10232991, 11752591, 16751102, 17283070, 17719560].
Found in complexes with one another: ARID1A, EP300, LEF1, PYGO1, SMAD1 [PMID 8995708, 9584200, 10205054, 10232991, 10673036, 11752591 and 1 more].
Found in complexes with one another: EP300, EP400, PYGO2, SMAD5, TCF7L2 [PMID 11752591, 17719560].
Found in complexes with one another: EP300, HELLS, LEF1, PYGO2, SMAD1.
Found in complexes with one another: EP300, HLTF, PYGO2, SMAD1, TCF7L1.
Found in complexes with one another: EP300, INO80, PYGO2, SMAD4, TCF7L1.
Found in complexes with one another: EP300, PYGO2, SMAD4, SMARCA1, TCF7L1.
Found in complexes with one another: EP300, PYGO2, SMAD4, SMARCA2, TCF7L1.
Found in complexes with one another: EP300, PYGO2, SMAD4, SMARCA4, TCF7L1 [PMID 9584200, 11752591, 16751102, 17719560].
Found in complexes with one another: EP300, PYGO2, SMAD4, SMARCA5, TCF7L1.
Found in complexes with one another: EP300, PYGO2, SMAD4, SMARCAL1, TCF7L1.
Found in complexes with one another: EP300, PYGO2, SMAD4, SMARCB1, TCF7L1 [PMID 9584200].
Found in complexes with one another: EP300, PYGO2, SMAD4, SMARCC1, TCF7L1 [PMID 9584200, 16751102].
Found in complexes with one another: EP300, PYGO2, SMAD4, SMARCC2, TCF7L1 [PMID 9584200, 16751102].
Found in complexes with one another: EP300, PYGO2, SMAD4, SMARCD1, TCF7L1.
Found in complexes with one another: EP300, PYGO2, SMAD4, SMARCD2, TCF7L1.
Found in complexes with one another: EP300, PYGO2, SMAD4, SMARCD3, TCF7L1.
Found in complexes with one another: EP300, PYGO2, SMAD4, SMARCE1, TCF7L1.
Found in complexes with one another: EP300, PYGO2, SMAD4, SRCAP, TCF7L1.
Found in complexes with one another: CHD1L, PYGO1, SMAD4, TCF7L1.
Found in complexes with one another: ARID1A, PYGO2, SMAD4, TCF7L1.
Found in complexes with one another: CHD1L, LEF1, SMAD4.
Found in complexes with one another: EP400, LEF1, SMAD5.
Found in complexes with one another: CHD1L, SMAD1, TCF7L2.
Found in complexes with one another: EP400, SMAD1, TCF7L1.
Found in complexes with one another: EP400, SMAD4, TCF7L2.
Found in complexes with one another: HELLS, SMAD4, TCF7L1.
Found in complexes with one another: HLTF, SMAD4, TCF7L2.
Found in complexes with one another: ARID1A, SMAD5, TCF7L1.
Found in complexes with one another: CHD1L, SMAD5.
Found in complexes with one another: HELLS, SMAD5, TCF7L2.
Found in complexes with one another: HLTF, SMAD5.
Found in complexes with one another: INO80, SMAD5, TCF7L2.
Found in complexes with one another: SMAD5, SMARCA1, TCF7L2.
Found in complexes with one another: SMAD5, SMARCA2, TCF7L2.
Found in complexes with one another: SMAD5, SMARCA4, TCF7L2 [PMID 11752591, 17719560].
Found in complexes with one another: SMAD5, SMARCA5, TCF7L2.
Found in complexes with one another: SMAD5, SMARCAL1, TCF7L2.
Found in complexes with one another: SMAD5, SMARCB1, TCF7L2.
Found in complexes with one another: SMAD5, SMARCC1, TCF7L2.
Found in complexes with one another: SMAD5, SMARCC2, TCF7L2.
Found in complexes with one another: SMAD5, SMARCD1, TCF7L2.
Found in complexes with one another: SMAD5, SMARCD2, TCF7L2.
Found in complexes with one another: SMAD5, SMARCD3, TCF7L2.
Found in complexes with one another: SMAD5, SMARCE1, TCF7L2.
Found in complexes with one another: SMAD5, SRCAP, TCF7L2.
Found in complexes with one another: ARID1A, TCF7L2.
Found in complexes with one another: FZD1, WNT1 [PMID 14734786].
Found in complexes with one another: FZD1, WNT10A [PMID 14734786].
Found in complexes with one another: FZD1, WNT10B [PMID 14734786].
Found in complexes with one another: FZD1, WNT11 [PMID 14734786].
Found in complexes with one another: FZD1, WNT16 [PMID 14734786].
Found in complexes with one another: FZD1, WNT2 [PMID 14734786].
Found in complexes with one another: FZD1, WNT2B [PMID 14734786].
Found in complexes with one another: FZD1, WNT3 [PMID 14734786].
Found in complexes with one another: FZD1, WNT3A [PMID 14734786].
Found in complexes with one another: FSTL1, FZD10.
Found in complexes with one another: FZD10, WNT10A [PMID 14734786].
Found in complexes with one another: FZD10, WNT10B [PMID 14734786].